Possible Homo sapiens genes, matched automatically to the figure's text: KRAS, HRAS, NRAS, ANGPT1, ANGPT2, ANGPT4, AREG, BDNF, CSF1, EFNA1, EFNA2, EFNA3, EFNA4, EFNA5, EGF, EREG, FGF1, FGF10, FGF16, FGF17, FGF18, FGF19, FGF2, FGF20, FGF21, FGF22, FGF23, FGF3, FGF4, FGF5, FGF6, FGF7, FGF8, FGF9, FLT3LG, HGF, IGF1, IGF2, INS, KITLG, NGF, NTF3, NTF4, PDGFA, PDGFB, PDGFC, PDGFD, PGF, TGFA, VEGFA, VEGFB, VEGFC, VEGFD, ZHX2, ARAF, BRAF, RAF1, MAP2K7, MAP2K1, MAP2K2, EPHB2, MAPK1, MAPK3, PEBP1, SNAI1

Caption: Crosstalk Between RKIP and Snail. RKIP inhibits the MEK/ERK signaling pathway by interrupting the interaction between Raf and MEK, stopping the progression of the signal through the pathway. Snail is regulated downstream of the MEK/ERK pathway, upregulated through MEK/ERK signaling. In addition, Snail is an inhibitor of RKIP transcription through binding to the promoter region of RKIP.
Paper: The Role of RKIP in the Regulation of EMT in the Tumor Microenvironment. Hannah Cessna, et al. Cancers (Basel). 2022 Oct;14(19):4596. PMC9559516, F1
Pathway figure: RKIP in the Regulation of EMT in the Tumor Microenvironment
